Tretinoin
Bos taurus, Comparative Toxicogenomics Database, MeSH D014212

Tretinoin results in decreased expression of mRNA:
- BAX, SHC1 (PMID 26476360)

Tretinoin results in increased expression of mRNA:
- NR1D1 (PMID 17075855)
- SERPINF1 (PMID 15051476)

Tretinoin results in decreased expression of protein:
- MKI67 (PMID 16168621)

Tretinoin results in increased cleavage of protein:
- PARP1 (PMID 16168621)

Tretinoin results in increased expression of protein:
- SERPINF1 (PMID 15051476)

Tretinoin results in decreased expression of protein modified form:
- SHC1 (PMID 26476360)

Interactions in context:
- [Tretinoin co-treated with citral] results in increased expression of ATP1A1 mRNA (PMID 16606641)
- LTF protein inhibits the reaction [Tretinoin results in decreased expression of MKI67 protein] (PMID 16168621)
- LTF protein inhibits the reaction [Tretinoin results in increased cleavage of PARP1 protein] (PMID 16168621)
- Tretinoin results in increased uptake of and affects the localization of LTF protein (PMID 16168621)
- [Tretinoin co-treated with OSM protein] results in increased expression of MMP13 mRNA (PMID 16467367)

Effects on cell and tissue processes:
- Tretinoin results in increased blastocyst formation, in Oocytes (PMID 26476360)
- Tretinoin results in decreased positive regulation of apoptotic process, in Oocytes (PMID 26476360)
- Tretinoin results in decreased positive regulation of reactive oxygen species biosynthetic process, in Oocytes (PMID 26476360)
